RHEA:13097: 3-hydroxyacyl-[acyl-carrier-protein] dehydratase (part 1 of 3)

Enzyme classification: EC 4.2.1.59, 3-hydroxyacyl-[acyl-carrier-protein] dehydratase
Equation: a (3R)-hydroxyacyl-[ACP] = a (2E)-enoyl-[ACP] + H2O
Left side:
- a (3R)-hydroxyacyl-[ACP]: GENERIC:9945; reactive part (3R)-hydroxyacyl-pantetheine-4-phosphorylserine residue (CHEBI:78827)
Right side:
- a (2E)-enoyl-[ACP]: GENERIC:9925; reactive part O-(S-(2E)-enoylpantetheine-4'-phosphoryl)-L-serine residue (CHEBI:78784)
- H2O [water]: CHEBI:15377; formula H2O, charge 0; SMILES O
Reaction SMILES (left to right): *N[C@@H](COP(=O)([O-])OCC(C)(C)[C@@H](O)C(=O)NCCC(=O)NCCSC(=O)C[C@@H](*)O)C(*)=O>>*/C=C/C(=O)SCCNC(=O)CCNC(=O)[C@H](O)C(C)(C)COP(=O)([O-])OC[C@H](N*)C(*)=O.[H]O[H]
Status: approved, chemically balanced.
Gene Ontology function: GO:0019171 (3R)-hydroxyacyl-[acyl-carrier-protein] dehydratase activity
Cross-references: EcoCyc 3-HYDROXYDECANOYL-ACP-DEHYDR-RXN; MetaCyc 3-HYDROXYDECANOYL-ACP-DEHYDR-RXN; KEGG R10208
General form of 8 reaction(s):
- (3R)-hydroxybutanoyl-[ACP] = (2E)-butenoyl-[ACP] + H2O (RHEA:41808)
- (3R)-hydroxyhexanoyl-[ACP] = (2E)-hexenoyl-[ACP] + H2O (RHEA:41828)
- (3R)-hydroxyoctanoyl-[ACP] = (2E)-octenoyl-[ACP] + H2O (RHEA:41844)
- (3R)-hydroxydecanoyl-[ACP] = (2E)-decenoyl-[ACP] + H2O (RHEA:41860)
- (3R)-hydroxydodecanoyl-[ACP] = (2E)-dodecenoyl-[ACP] + H2O (RHEA:41876)
- (3R)-hydroxytetradecanoyl-[ACP] = (2E)-tetradecenoyl-[ACP] + H2O (RHEA:41892)
- (3R)-hydroxyhexadecanoyl-[ACP] = (2E)-hexadecenoyl-[ACP] + H2O (RHEA:41908)
- (3R)-hydroxyoctadecanoyl-[ACP] = (2E)-octadecenoyl-[ACP] + H2O (RHEA:41924)

Enzymes curated in Swiss-Prot (783 proteins, 602 organisms):
- Arabidopsis thaliana (Mouse-ear cress): MTHD, 3-hydroxyacyl-[acyl-carrier-protein] dehydratase, mitochondrial (Q9FJI2; physiological direction left-to-right; experimental; PMID:28202596)
- Escherichia coli (strain K12): fabA, 3-hydroxydecanoyl-[acyl-carrier-protein] dehydratase (P0A6Q3; experimental; PMID:10629181, PMID:7592873, PMID:8910376); fabZ, 3-hydroxyacyl-[acyl-carrier-protein] dehydratase FabZ (P0A6Q6; physiological direction left-to-right; experimental; PMID:10629181, PMID:7806516, PMID:8910376)
- Homo sapiens (Human): FASN, Fatty acid synthase (P49327; physiological direction left-to-right; experimental; PMID:26851298, PMID:7567999, PMID:8962082, PMID:9356448); HTD2, Hydroxyacyl-thioester dehydratase type 2, mitochondrial (P86397; experimental; PMID:17898086)
- Rattus norvegicus (Rat): Fasn, Fatty acid synthase (P12785; physiological direction left-to-right; experimental; PMID:18096506, PMID:8250834, PMID:8756713)
- Acaryochloris marina (strain MBIC 11017): fabZ, 3-hydroxyacyl-[acyl-carrier-protein] dehydratase FabZ (B0CD44; by sequence model)
- Acetivibrio thermocellus (strain ATCC 27405 / DSM 1237 / JCM 9322 / NBRC 103400 / NCIMB 10682 / NRRL B-4536 / VPI 7372) (Clostridium thermocellum): fabZ, 3-hydroxyacyl-[acyl-carrier-protein] dehydratase FabZ (A3DIP5; by sequence model)
- Acidiphilium cryptum (strain JF-5): fabZ, 3-hydroxyacyl-[acyl-carrier-protein] dehydratase FabZ (A5G1A8; by sequence model)
- Acidovorax sp. (strain JS42): fabZ, 3-hydroxyacyl-[acyl-carrier-protein] dehydratase FabZ (A1W907; by sequence model)
- Acinetobacter baumannii (strain ATCC 17978 / DSM 105126 / CIP 53.77 / LMG 1025 / NCDC KC755 / 5377): fabZ, 3-hydroxyacyl-[acyl-carrier-protein] dehydratase FabZ (A3M649; by sequence model)
- Acinetobacter baylyi (strain ATCC 33305 / BD413 / ADP1): fabZ, 3-hydroxyacyl-[acyl-carrier-protein] dehydratase FabZ (Q6FCG4; by sequence model)
- Actinobacillus pleuropneumoniae serotype 3 (strain JL03): fabA, 3-hydroxydecanoyl-[acyl-carrier-protein] dehydratase (B0BTG8; by sequence model); fabZ, 3-hydroxyacyl-[acyl-carrier-protein] dehydratase FabZ (B0BTR2; by sequence model)
- Actinobacillus pleuropneumoniae serotype 5b (strain L20): fabZ, 3-hydroxyacyl-[acyl-carrier-protein] dehydratase FabZ (A3MZC6; by sequence model); fabA, 3-hydroxydecanoyl-[acyl-carrier-protein] dehydratase (A3N3I3; by sequence model)
- Actinobacillus pleuropneumoniae serotype 7 (strain AP76): fabZ, 3-hydroxyacyl-[acyl-carrier-protein] dehydratase FabZ (B3H0S2; by sequence model); fabA, 3-hydroxydecanoyl-[acyl-carrier-protein] dehydratase (B3H2V8; by sequence model)
- Actinobacillus succinogenes (strain ATCC 55618 / DSM 22257 / CCUG 43843 / 130Z): fabA, 3-hydroxydecanoyl-[acyl-carrier-protein] dehydratase (A6VPA5; by sequence model); fabZ, 3-hydroxyacyl-[acyl-carrier-protein] dehydratase FabZ (A6VQJ7; by sequence model)
- Aeromonas hydrophila subsp. hydrophila (strain ATCC 7966 / DSM 30187 / BCRC 13018 / CCUG 14551 / JCM 1027 / KCTC 2358 / NCIMB 9240 / NCTC 8049): fabZ, 3-hydroxyacyl-[acyl-carrier-protein] dehydratase FabZ (A0KHH4; by sequence model)
- Aeromonas salmonicida (strain A449): fabZ, 3-hydroxyacyl-[acyl-carrier-protein] dehydratase FabZ (A4SQH1; by sequence model)
- Afipia carboxidovorans (strain ATCC 49405 / DSM 1227 / KCTC 32145 / OM5) (Oligotropha carboxidovorans): fabA, 3-hydroxydecanoyl-[acyl-carrier-protein] dehydratase (B6JCR2; by sequence model)
- Agrobacterium fabrum (strain C58 / ATCC 33970) (Agrobacterium tumefaciens (strain C58)): fabA, 3-hydroxydecanoyl-[acyl-carrier-protein] dehydratase (Q7D235; by sequence model); fabZ, 3-hydroxyacyl-[acyl-carrier-protein] dehydratase FabZ (Q8UFL4)
- Albidiferax ferrireducens (strain ATCC BAA-621 / DSM 15236 / T118) (Rhodoferax ferrireducens): fabZ, 3-hydroxyacyl-[acyl-carrier-protein] dehydratase FabZ (Q21WX9; by sequence model)
- Alcanivorax borkumensis (strain ATCC 700651 / DSM 11573 / NCIMB 13689 / SK2): fabZ, 3-hydroxyacyl-[acyl-carrier-protein] dehydratase FabZ (Q0VQE6; by sequence model); fabA, 3-hydroxydecanoyl-[acyl-carrier-protein] dehydratase (Q0VRB5; by sequence model)
- Aliarcobacter butzleri (strain RM4018) (Arcobacter butzleri): fabZ, 3-hydroxyacyl-[acyl-carrier-protein] dehydratase FabZ (A8EWV6; by sequence model)
- Aliivibrio fischeri (strain ATCC 700601 / ES114) (Vibrio fischeri): fabZ, 3-hydroxyacyl-[acyl-carrier-protein] dehydratase FabZ (Q5E3F0; by sequence model); fabA, 3-hydroxydecanoyl-[acyl-carrier-protein] dehydratase (Q5E5A9; by sequence model)
- Aliivibrio fischeri (strain MJ11) (Vibrio fischeri): fabZ, 3-hydroxyacyl-[acyl-carrier-protein] dehydratase FabZ (B5F9W5; by sequence model); fabA, 3-hydroxydecanoyl-[acyl-carrier-protein] dehydratase (B5FE24; by sequence model)
- Aliivibrio salmonicida (strain LFI1238) (Vibrio salmonicida (strain LFI1238)): fabA, 3-hydroxydecanoyl-[acyl-carrier-protein] dehydratase (B6ELS3; by sequence model)
- Alkalilimnicola ehrlichii (strain ATCC BAA-1101 / DSM 17681 / MLHE-1): fabZ, 3-hydroxyacyl-[acyl-carrier-protein] dehydratase FabZ (Q0A7J0; by sequence model); fabA, 3-hydroxydecanoyl-[acyl-carrier-protein] dehydratase (Q0A8W4; by sequence model)
- Alkaliphilus metalliredigens (strain QYMF): fabZ, 3-hydroxyacyl-[acyl-carrier-protein] dehydratase FabZ (A6TK84; by sequence model)
- Alkaliphilus oremlandii (strain OhILAs) (Clostridium oremlandii (strain OhILAs)): fabZ, 3-hydroxyacyl-[acyl-carrier-protein] dehydratase FabZ (A8MJT5; by sequence model)
- Anaeromyxobacter dehalogenans (strain 2CP-C): fabZ, 3-hydroxyacyl-[acyl-carrier-protein] dehydratase FabZ (Q2IPX8; by sequence model)
- Anaeromyxobacter dehalogenans (strain ATCC BAA-258 / DSM 21875 / 2CP-1): fabZ, 3-hydroxyacyl-[acyl-carrier-protein] dehydratase FabZ (B8JFW8; by sequence model)
- Anaeromyxobacter sp. (strain Fw109-5): fabZ, 3-hydroxyacyl-[acyl-carrier-protein] dehydratase FabZ (A7H9D5; by sequence model)
- Anaeromyxobacter sp. (strain K): fabZ, 3-hydroxyacyl-[acyl-carrier-protein] dehydratase FabZ (B4UGV1; by sequence model)
- Anaplasma marginale (strain Florida): fabZ, 3-hydroxyacyl-[acyl-carrier-protein] dehydratase FabZ (B9KGV7; by sequence model)
- Anaplasma marginale (strain St. Maries): fabZ, 3-hydroxyacyl-[acyl-carrier-protein] dehydratase FabZ (Q5P9S6; by sequence model)
- Anaplasma phagocytophilum (strain HZ): fabZ, 3-hydroxyacyl-[acyl-carrier-protein] dehydratase FabZ (Q2GIR2; by sequence model)
- Anoxybacillus flavithermus (strain DSM 21510 / WK1): fabZ, 3-hydroxyacyl-[acyl-carrier-protein] dehydratase FabZ (B7GMC9; by sequence model)
- Aquifex aeolicus (strain VF5): fabZ, 3-hydroxyacyl-[acyl-carrier-protein] dehydratase FabZ (O66468; by sequence model)
- Aromatoleum aromaticum (strain DSM 19018 / LMG 30748 / EbN1) (Azoarcus sp. (strain EbN1)): fabZ, 3-hydroxyacyl-[acyl-carrier-protein] dehydratase FabZ (Q5NZG4; by sequence model)
- Aspergillus nidulans (strain FGSC A4 / ATCC 38163 / CBS 112.46 / NRRL 194 / M139) (Emericella nidulans): pkiC, Fatty acid synthase beta subunit pkiC (A0A1U8QK63; by similarity); stcK, Fatty acid synthase beta subunit stcK (Q00706; by similarity); atnM, Fatty acid synthase beta subunit aflB (Q5AV07; by similarity)
- Aspergillus oryzae (strain ATCC 42149 / RIB 40) (Yellow koji mold): oryfasB, Fatty acid synthase subunit beta (Q2TXG3; by similarity)
- Aspergillus parasiticus (strain ATCC 56775 / NRRL 5862 / SRRC 143 / SU-1): aflB, Fatty acid synthase beta subunit aflB (Q8TGA1; curator inference; PMID:16256699)
- Azoarcus olearius: fabZ, 3-hydroxyacyl-[acyl-carrier-protein] dehydratase FabZ (A1K6R0; by sequence model)
- Azorhizobium caulinodans (strain ATCC 43989 / DSM 5975 / JCM 20966 / LMG 6465 / NBRC 14845 / NCIMB 13405 / ORS 571): fabZ, 3-hydroxyacyl-[acyl-carrier-protein] dehydratase FabZ (A8I489; by sequence model)
- Azotobacter vinelandii (strain DJ / ATCC BAA-1303): fabA, 3-hydroxydecanoyl-[acyl-carrier-protein] dehydratase (C1DLY7; by sequence model); fabZ, 3-hydroxyacyl-[acyl-carrier-protein] dehydratase FabZ (C1DST5; by sequence model)
- Bacillus anthracis: fabZ, 3-hydroxyacyl-[acyl-carrier-protein] dehydratase FabZ (Q81JE0; by sequence model)
- Bacillus anthracis (strain A0248): fabZ, 3-hydroxyacyl-[acyl-carrier-protein] dehydratase FabZ (C3P1B5; by sequence model)
- Bacillus anthracis (strain CDC 684 / NRRL 3495): fabZ, 3-hydroxyacyl-[acyl-carrier-protein] dehydratase FabZ (C3LEN8; by sequence model)
- Bacillus cereus (strain 03BB102): fabZ, 3-hydroxyacyl-[acyl-carrier-protein] dehydratase FabZ (C1F0K1; by sequence model)
- Bacillus cereus (strain AH187): fabZ, 3-hydroxyacyl-[acyl-carrier-protein] dehydratase FabZ (B7HY36; by sequence model)
- Bacillus cereus (strain AH820): fabZ, 3-hydroxyacyl-[acyl-carrier-protein] dehydratase FabZ (B7JGJ1; by sequence model)
- Bacillus cereus (strain ATCC 10987 / NRS 248): fabZ, 3-hydroxyacyl-[acyl-carrier-protein] dehydratase FabZ (P61451; by sequence model)
- Bacillus cereus (strain ATCC 14579 / DSM 31 / CCUG 7414 / JCM 2152 / NBRC 15305 / NCIMB 9373 / NCTC 2599 / NRRL B-3711): fabZ, 3-hydroxyacyl-[acyl-carrier-protein] dehydratase FabZ (Q814Y7; by sequence model)
- Bacillus cereus (strain B4264): fabZ, 3-hydroxyacyl-[acyl-carrier-protein] dehydratase FabZ (B7HFH4; by sequence model)
- Bacillus cereus (strain G9842): fabZ, 3-hydroxyacyl-[acyl-carrier-protein] dehydratase FabZ (B7IQT1; by sequence model)
- Bacillus cereus (strain Q1): fabZ, 3-hydroxyacyl-[acyl-carrier-protein] dehydratase FabZ (B9IRQ9; by sequence model)
- Bacillus cereus (strain ZK / E33L): fabZ, 3-hydroxyacyl-[acyl-carrier-protein] dehydratase FabZ (Q630Y5; by sequence model)
- Bacillus cytotoxicus (strain DSM 22905 / CIP 110041 / 391-98 / NVH 391-98): fabZ, 3-hydroxyacyl-[acyl-carrier-protein] dehydratase FabZ (A7GV29; by sequence model)
- Bacillus licheniformis (strain ATCC 14580 / DSM 13 / JCM 2505 / CCUG 7422 / NBRC 12200 / NCIMB 9375 / NCTC 10341 / NRRL NRS-1264 / Gibson 46): fabZ, 3-hydroxyacyl-[acyl-carrier-protein] dehydratase FabZ (Q65E26; by sequence model)
- Bacillus mycoides (strain KBAB4) (Bacillus weihenstephanensis): fabZ, 3-hydroxyacyl-[acyl-carrier-protein] dehydratase FabZ (A9VRC6; by sequence model)
- Bacillus pumilus (strain SAFR-032): fabZ, 3-hydroxyacyl-[acyl-carrier-protein] dehydratase FabZ (A8FI72; by sequence model)
- Bacillus subtilis (strain 168): fabZ, 3-hydroxyacyl-[acyl-carrier-protein] dehydratase FabZ (P94584; by sequence model)
- Bacillus thuringiensis (strain Al Hakam): fabZ, 3-hydroxyacyl-[acyl-carrier-protein] dehydratase FabZ (A0RL73; by sequence model)
- Bacillus thuringiensis subsp. konkukian (strain 97-27): fabZ, 3-hydroxyacyl-[acyl-carrier-protein] dehydratase FabZ (Q6HB06; by sequence model)
- Bacillus velezensis (strain DSM 23117 / BGSC 10A6 / LMG 26770 / FZB42) (Bacillus amyloliquefaciens subsp. plantarum): fabZ, 3-hydroxyacyl-[acyl-carrier-protein] dehydratase FabZ (A7Z9L0; by sequence model)
- Bacteroides thetaiotaomicron (strain ATCC 29148 / DSM 2079 / JCM 5827 / CCUG 10774 / NCTC 10582 / VPI-5482 / E50): lpxC/fabZ, Bifunctional enzyme LpxC/FabZ (Q8A015)
- Bartonella bacilliformis (strain ATCC 35685 / KC583 / Herrer 020/F12,63): fabZ, 3-hydroxyacyl-[acyl-carrier-protein] dehydratase FabZ (A1USE6; by sequence model)
- Bartonella henselae (strain ATCC 49882 / DSM 28221 / CCUG 30454 / Houston 1) (Rochalimaea henselae): fabZ, 3-hydroxyacyl-[acyl-carrier-protein] dehydratase FabZ (Q8VQ22; by sequence model)
- Bartonella quintana (strain Toulouse) (Rochalimaea quintana): fabZ, 3-hydroxyacyl-[acyl-carrier-protein] dehydratase FabZ (Q6G1J5; by sequence model)
- Bartonella tribocorum (strain DSM 28219 / CCUG 45778 / CIP 105476 / IBS 506): fabZ, 3-hydroxyacyl-[acyl-carrier-protein] dehydratase FabZ (A9ISM5; by sequence model)
- Baumannia cicadellinicola subsp. Homalodisca coagulata: fabZ, 3-hydroxyacyl-[acyl-carrier-protein] dehydratase FabZ (Q1LSU7; by sequence model); fabA, 3-hydroxydecanoyl-[acyl-carrier-protein] dehydratase (Q1LT61; by sequence model)
- Blochmanniella floridana: fabA, 3-hydroxydecanoyl-[acyl-carrier-protein] dehydratase (Q7U352; by sequence model); fabZ, 3-hydroxyacyl-[acyl-carrier-protein] dehydratase FabZ (Q7VRD5; by sequence model)
- Blochmanniella pennsylvanica (strain BPEN): fabA, 3-hydroxydecanoyl-[acyl-carrier-protein] dehydratase (Q492P4; by sequence model); fabZ, 3-hydroxyacyl-[acyl-carrier-protein] dehydratase FabZ (Q493C1; by sequence model)
- Bordetella avium (strain 197N): fabZ, 3-hydroxyacyl-[acyl-carrier-protein] dehydratase FabZ (Q2L150; by sequence model)
- Bordetella bronchiseptica (strain ATCC BAA-588 / NCTC 13252 / RB50) (Alcaligenes bronchisepticus): fabZ, 3-hydroxyacyl-[acyl-carrier-protein] dehydratase FabZ (Q7WJ83; by sequence model)
- Bordetella parapertussis (strain 12822 / ATCC BAA-587 / NCTC 13253): fabZ, 3-hydroxyacyl-[acyl-carrier-protein] dehydratase FabZ (Q7WA49; by sequence model)
- Bordetella pertussis (strain Tohama I / ATCC BAA-589 / NCTC 13251): fabZ, 3-hydroxyacyl-[acyl-carrier-protein] dehydratase FabZ (Q7VYB9; by sequence model)
- Bordetella petrii (strain ATCC BAA-461 / DSM 12804 / CCUG 43448 / CIP 107267 / Se-1111R): fabZ, 3-hydroxyacyl-[acyl-carrier-protein] dehydratase FabZ (A9INS6; by sequence model)
- Bos taurus (Bovine): FASN, Fatty acid synthase (Q71SP7; physiological direction left-to-right; curator inference; PMID:16772574)
- Bradyrhizobium diazoefficiens (strain JCM 10833 / BCRC 13528 / IAM 13628 / NBRC 14792 / USDA 110): fabZ, 3-hydroxyacyl-[acyl-carrier-protein] dehydratase FabZ (Q89KQ3; by sequence model); fabA, 3-hydroxydecanoyl-[acyl-carrier-protein] dehydratase (Q89WC3; by sequence model)
- Bradyrhizobium sp. (strain BTAi1 / ATCC BAA-1182): fabA, 3-hydroxydecanoyl-[acyl-carrier-protein] dehydratase (A5E877; by sequence model); fabZ, 3-hydroxyacyl-[acyl-carrier-protein] dehydratase FabZ (A5EK45; by sequence model)
- Bradyrhizobium sp. (strain ORS 278): fabA, 3-hydroxydecanoyl-[acyl-carrier-protein] dehydratase (A4YJF9; by sequence model); fabZ, 3-hydroxyacyl-[acyl-carrier-protein] dehydratase FabZ (A4YVF6; by sequence model)
- Brucella abortus (strain 2308): fabA, 3-hydroxydecanoyl-[acyl-carrier-protein] dehydratase (Q2YQQ8; by sequence model); fabZ, 3-hydroxyacyl-[acyl-carrier-protein] dehydratase FabZ (Q2YRQ4; by sequence model)
- Brucella abortus (strain S19): fabZ, 3-hydroxyacyl-[acyl-carrier-protein] dehydratase FabZ (B2S602; by sequence model); fabA, 3-hydroxydecanoyl-[acyl-carrier-protein] dehydratase (B2S9G5; by sequence model)
- Brucella abortus biovar 1 (strain 9-941): fabZ, 3-hydroxyacyl-[acyl-carrier-protein] dehydratase FabZ (P0C104; by sequence model); fabA, 3-hydroxydecanoyl-[acyl-carrier-protein] dehydratase (Q57A93; by sequence model)
- Brucella anthropi (strain ATCC 49188 / DSM 6882 / CCUG 24695 / JCM 21032 / LMG 3331 / NBRC 15819 / NCTC 12168 / Alc 37) (Ochrobactrum anthropi): fabA, 3-hydroxydecanoyl-[acyl-carrier-protein] dehydratase (A6WWV7; by sequence model); fabZ, 3-hydroxyacyl-[acyl-carrier-protein] dehydratase FabZ (A6X0K0; by sequence model)
- Brucella canis (strain ATCC 23365 / NCTC 10854 / RM-666): fabZ, 3-hydroxyacyl-[acyl-carrier-protein] dehydratase FabZ (A9M5G5; by sequence model); fabA, 3-hydroxydecanoyl-[acyl-carrier-protein] dehydratase (A9MA02; by sequence model)
- Brucella melitensis biotype 1 (strain ATCC 23456 / CCUG 17765 / NCTC 10094 / 16M): fabA, 3-hydroxydecanoyl-[acyl-carrier-protein] dehydratase (P64103; by sequence model); fabZ, 3-hydroxyacyl-[acyl-carrier-protein] dehydratase FabZ (Q8YHG9)
- Brucella melitensis biotype 2 (strain ATCC 23457): fabA, 3-hydroxydecanoyl-[acyl-carrier-protein] dehydratase (C0RG54; by sequence model); fabZ, 3-hydroxyacyl-[acyl-carrier-protein] dehydratase FabZ (C0RJC1; by sequence model)
- Brucella ovis (strain ATCC 25840 / 63/290 / NCTC 10512): fabZ, 3-hydroxyacyl-[acyl-carrier-protein] dehydratase FabZ (A5VQS4; by sequence model); fabA, 3-hydroxydecanoyl-[acyl-carrier-protein] dehydratase (A5VTB9; by sequence model)
- Brucella suis (strain ATCC 23445 / NCTC 10510): fabZ, 3-hydroxyacyl-[acyl-carrier-protein] dehydratase FabZ (B0CGV0; by sequence model); fabA, 3-hydroxydecanoyl-[acyl-carrier-protein] dehydratase (B0CK19; by sequence model)
- Brucella suis biovar 1 (strain 1330): fabA, 3-hydroxydecanoyl-[acyl-carrier-protein] dehydratase (P64104; by sequence model); fabZ, 3-hydroxyacyl-[acyl-carrier-protein] dehydratase FabZ (Q8G0E4; by sequence model)
- Buchnera aphidicola subsp. Acyrthosiphon pisum (strain 5A): fabZ, 3-hydroxyacyl-[acyl-carrier-protein] dehydratase FabZ (B8D935; by sequence model)
- Buchnera aphidicola subsp. Acyrthosiphon pisum (strain Tuc7): fabZ, 3-hydroxyacyl-[acyl-carrier-protein] dehydratase FabZ (B8D7D9; by sequence model)
- Buchnera aphidicola subsp. Baizongia pistaciae (strain Bp): fabZ, 3-hydroxyacyl-[acyl-carrier-protein] dehydratase FabZ (Q89AN9)
- Buchnera aphidicola subsp. Schizaphis graminum (strain Sg): fabZ, 3-hydroxyacyl-[acyl-carrier-protein] dehydratase FabZ (Q8K9S4; by sequence model)
- Burkholderia ambifaria (strain ATCC BAA-244 / DSM 16087 / CCUG 44356 / LMG 19182 / AMMD) (Burkholderia cepacia (strain AMMD)): fabZ, 3-hydroxyacyl-[acyl-carrier-protein] dehydratase FabZ (Q0BE26; by sequence model)
- Burkholderia ambifaria (strain MC40-6): fabZ, 3-hydroxyacyl-[acyl-carrier-protein] dehydratase FabZ (B1YS63; by sequence model)
- Burkholderia cenocepacia (strain HI2424): fabZ, 3-hydroxyacyl-[acyl-carrier-protein] dehydratase FabZ (A0K8D2; by sequence model)
- Burkholderia lata (strain ATCC 17760 / DSM 23089 / LMG 22485 / NCIMB 9086 / R18194 / 383): fabZ, 3-hydroxyacyl-[acyl-carrier-protein] dehydratase FabZ (Q39F54; by sequence model)
- Burkholderia mallei (strain ATCC 23344): fabZ, 3-hydroxyacyl-[acyl-carrier-protein] dehydratase FabZ (Q62JD5; by sequence model)
- Burkholderia mallei (strain NCTC 10229): fabZ, 3-hydroxyacyl-[acyl-carrier-protein] dehydratase FabZ (A2SB84; by sequence model)
- Burkholderia mallei (strain NCTC 10247): fabZ, 3-hydroxyacyl-[acyl-carrier-protein] dehydratase FabZ (A3MKT1; by sequence model)
- Burkholderia mallei (strain SAVP1): fabZ, 3-hydroxyacyl-[acyl-carrier-protein] dehydratase FabZ (A1V557; by sequence model)
- Burkholderia multivorans (strain ATCC 17616 / 249): fabZ, 3-hydroxyacyl-[acyl-carrier-protein] dehydratase FabZ (A9AIM5; by sequence model)
- Burkholderia orbicola (strain AU 1054): fabZ, 3-hydroxyacyl-[acyl-carrier-protein] dehydratase FabZ (Q1BHH1; by sequence model)
- Burkholderia orbicola (strain MC0-3): fabZ, 3-hydroxyacyl-[acyl-carrier-protein] dehydratase FabZ (B1JUD9; by sequence model)
- Burkholderia pseudomallei (strain 1106a): fabZ, 3-hydroxyacyl-[acyl-carrier-protein] dehydratase FabZ (A3NWL9; by sequence model)
- Burkholderia pseudomallei (strain 1710b): fabZ, 3-hydroxyacyl-[acyl-carrier-protein] dehydratase FabZ (Q3JR40; by sequence model)
- Burkholderia pseudomallei (strain 668): fabZ, 3-hydroxyacyl-[acyl-carrier-protein] dehydratase FabZ (A3NAT6; by sequence model)
- Burkholderia pseudomallei (strain K96243): fabZ, 3-hydroxyacyl-[acyl-carrier-protein] dehydratase FabZ (Q63T23; by sequence model)
- Burkholderia thailandensis (strain ATCC 700388 / DSM 13276 / CCUG 48851 / CIP 106301 / E264): fabZ, 3-hydroxyacyl-[acyl-carrier-protein] dehydratase FabZ (Q2SWY7; by sequence model)
- Burkholderia vietnamiensis (strain G4 / LMG 22486) (Burkholderia cepacia (strain R1808)): fabZ, 3-hydroxyacyl-[acyl-carrier-protein] dehydratase FabZ (A4JF64; by sequence model)
- Caldanaerobacter subterraneus subsp. tengcongensis (strain DSM 15242 / JCM 11007 / NBRC 100824 / MB4) (Thermoanaerobacter tengcongensis): fabZ, 3-hydroxyacyl-[acyl-carrier-protein] dehydratase FabZ (Q8RD71; by sequence model)
- Caldicellulosiruptor bescii (strain ATCC BAA-1888 / DSM 6725 / KCTC 15123 / Z-1320) (Anaerocellum thermophilum): fabZ, 3-hydroxyacyl-[acyl-carrier-protein] dehydratase FabZ (B9MLD4; by sequence model)
- Caldicellulosiruptor saccharolyticus (strain ATCC 43494 / DSM 8903 / Tp8T 6331): fabZ, 3-hydroxyacyl-[acyl-carrier-protein] dehydratase FabZ (A4XJ81; by sequence model)
- Campylobacter concisus (strain 13826): fabZ, 3-hydroxyacyl-[acyl-carrier-protein] dehydratase FabZ (A7ZFK2; by sequence model)
- Campylobacter curvus (strain 525.92): fabZ, 3-hydroxyacyl-[acyl-carrier-protein] dehydratase FabZ (A7GWE7; by sequence model)
- Campylobacter fetus subsp. fetus (strain 82-40): fabZ, 3-hydroxyacyl-[acyl-carrier-protein] dehydratase FabZ (A0RMT3; by sequence model)
- Campylobacter hominis (strain ATCC BAA-381 / DSM 21671 / CCUG 45161 / LMG 19568 / NCTC 13146 / CH001A): fabZ, 3-hydroxyacyl-[acyl-carrier-protein] dehydratase FabZ (A7I313; by sequence model)
- Campylobacter jejuni (strain RM1221): fabZ, 3-hydroxyacyl-[acyl-carrier-protein] dehydratase FabZ (Q5HWJ3; by sequence model)
- Campylobacter jejuni subsp. doylei (strain ATCC BAA-1458 / RM4099 / 269.97): fabZ, 3-hydroxyacyl-[acyl-carrier-protein] dehydratase FabZ (A7H598; by sequence model)
- Campylobacter jejuni subsp. jejuni serotype O:2 (strain ATCC 700819 / NCTC 11168): fabZ, 3-hydroxyacyl-[acyl-carrier-protein] dehydratase FabZ (Q9PIM2; by sequence model)
- Campylobacter jejuni subsp. jejuni serotype O:23/36 (strain 81-176): fabZ, 3-hydroxyacyl-[acyl-carrier-protein] dehydratase FabZ (A1VXZ7; by sequence model)
- Campylobacter jejuni subsp. jejuni serotype O:6 (strain 81116 / NCTC 11828): fabZ, 3-hydroxyacyl-[acyl-carrier-protein] dehydratase FabZ (A8FK62; by sequence model)
- Campylobacter lari (strain RM2100 / D67 / ATCC BAA-1060): fabZ, 3-hydroxyacyl-[acyl-carrier-protein] dehydratase FabZ (B9KDS7; by sequence model)
- Candida albicans (Yeast): FAS1, Fatty acid synthase subunit beta (P34731)
- Carboxydothermus hydrogenoformans (strain ATCC BAA-161 / DSM 6008 / Z-2901): fabZ, 3-hydroxyacyl-[acyl-carrier-protein] dehydratase FabZ (Q3A902; by sequence model)
- Caulobacter sp. (strain K31): fabZ, 3-hydroxyacyl-[acyl-carrier-protein] dehydratase FabZ (B0SZ10; by sequence model); fabA, 3-hydroxydecanoyl-[acyl-carrier-protein] dehydratase (B0T7B6; by sequence model)
- Caulobacter vibrioides (strain ATCC 19089 / CIP 103742 / CB 15) (Caulobacter crescentus): fabA, 3-hydroxydecanoyl-[acyl-carrier-protein] dehydratase (Q9A246; by sequence model); fabZ, 3-hydroxyacyl-[acyl-carrier-protein] dehydratase FabZ (Q9A714; by sequence model)
- Caulobacter vibrioides (strain NA1000 / CB15N) (Caulobacter crescentus): fabA, 3-hydroxydecanoyl-[acyl-carrier-protein] dehydratase (B8GVZ8; by sequence model); fabZ, 3-hydroxyacyl-[acyl-carrier-protein] dehydratase FabZ (B8GWR2; by sequence model)
- Cellvibrio japonicus (strain Ueda107) (Pseudomonas fluorescens subsp. cellulosa): fabZ, 3-hydroxyacyl-[acyl-carrier-protein] dehydratase FabZ (B3PBQ9; by sequence model); fabA, 3-hydroxydecanoyl-[acyl-carrier-protein] dehydratase (B3PK88; by sequence model)
- Cereibacter sphaeroides (strain ATCC 17023 / DSM 158 / JCM 6121 / CCUG 31486 / LMG 2827 / NBRC 12203 / NCIMB 8253 / ATH 2.4.1.) (Rhodobacter sphaeroides): fabZ, 3-hydroxyacyl-[acyl-carrier-protein] dehydratase FabZ (Q3J2W6; by sequence model)
- Cereibacter sphaeroides (strain ATCC 17025 / ATH 2.4.3) (Rhodobacter sphaeroides): fabZ, 3-hydroxyacyl-[acyl-carrier-protein] dehydratase FabZ (A4WUH0; by sequence model)
- Cereibacter sphaeroides (strain ATCC 17029 / ATH 2.4.9) (Rhodobacter sphaeroides): fabZ, 3-hydroxyacyl-[acyl-carrier-protein] dehydratase FabZ (A3PJG5; by sequence model)
- Cereibacter sphaeroides (strain KD131 / KCTC 12085) (Rhodobacter sphaeroides): fabZ, 3-hydroxyacyl-[acyl-carrier-protein] dehydratase FabZ (B9KRU8; by sequence model)
- Chelativorans sp. (strain BNC1): fabA, 3-hydroxydecanoyl-[acyl-carrier-protein] dehydratase (Q11BB9; by sequence model); fabZ, 3-hydroxyacyl-[acyl-carrier-protein] dehydratase FabZ (Q11II9; by sequence model)
- Chlamydia abortus (strain DSM 27085 / S26/3) (Chlamydophila abortus): fabZ, 3-hydroxyacyl-[acyl-carrier-protein] dehydratase FabZ (Q5L724; by sequence model)
- Chlamydia caviae (strain ATCC VR-813 / DSM 19441 / 03DC25 / GPIC) (Chlamydophila caviae): fabZ, 3-hydroxyacyl-[acyl-carrier-protein] dehydratase FabZ (Q820F1; by sequence model)
- Chlamydia felis (strain Fe/C-56) (Chlamydophila felis): fabZ, 3-hydroxyacyl-[acyl-carrier-protein] dehydratase FabZ (Q252U9; by sequence model)
- Chlamydia muridarum (strain MoPn / Nigg): fabZ, 3-hydroxyacyl-[acyl-carrier-protein] dehydratase FabZ (Q9PJL0; by sequence model)
- Chlamydia pneumoniae (Chlamydophila pneumoniae): fabZ, 3-hydroxyacyl-[acyl-carrier-protein] dehydratase FabZ (Q9Z7Q3; by sequence model)
- Chlamydia trachomatis serovar A (strain ATCC VR-571B / DSM 19440 / HAR-13): fabZ, 3-hydroxyacyl-[acyl-carrier-protein] dehydratase FabZ (Q3KLG5; by sequence model)
- Chlamydia trachomatis serovar D (strain ATCC VR-885 / DSM 19411 / UW-3/Cx): fabZ, 3-hydroxyacyl-[acyl-carrier-protein] dehydratase FabZ (O84537; by sequence model)
- Chlamydia trachomatis serovar L2 (strain ATCC VR-902B / DSM 19102 / 434/Bu): fabZ, 3-hydroxyacyl-[acyl-carrier-protein] dehydratase FabZ (B0B8A6; by sequence model)
- Chlamydia trachomatis serovar L2b (strain UCH-1/proctitis): fabZ, 3-hydroxyacyl-[acyl-carrier-protein] dehydratase FabZ (B0B9Y5; by sequence model)
- Chlorobaculum tepidum (strain ATCC 49652 / DSM 12025 / NBRC 103806 / TLS) (Chlorobium tepidum): lpxC/fabZ, Bifunctional enzyme LpxC/FabZ (Q8KBX0)
- Chloroflexus aggregans (strain MD-66 / DSM 9485): fabZ, 3-hydroxyacyl-[acyl-carrier-protein] dehydratase FabZ (B8GBH2; by sequence model)
- Chloroflexus aurantiacus (strain ATCC 29364 / DSM 637 / Y-400-fl): fabZ, 3-hydroxyacyl-[acyl-carrier-protein] dehydratase FabZ (B9LCV3; by sequence model)
- Chloroflexus aurantiacus (strain ATCC 29366 / DSM 635 / J-10-fl): fabZ, 3-hydroxyacyl-[acyl-carrier-protein] dehydratase FabZ (A9WAA2; by sequence model)
- Chromobacterium violaceum (strain ATCC 12472 / DSM 30191 / JCM 1249 / CCUG 213 / NBRC 12614 / NCIMB 9131 / NCTC 9757 / MK): fabZ, 3-hydroxyacyl-[acyl-carrier-protein] dehydratase FabZ (Q7NVY3; by sequence model)
- Chromohalobacter israelensis (strain ATCC BAA-138 / DSM 3043 / CIP 106854 / NCIMB 13768 / 1H11) (Chromohalobacter salexigens): fabZ, 3-hydroxyacyl-[acyl-carrier-protein] dehydratase FabZ (Q1R022; by sequence model); fabA, 3-hydroxydecanoyl-[acyl-carrier-protein] dehydratase (Q1R0D9; by sequence model)
- Citrobacter koseri (strain ATCC BAA-895 / CDC 4225-83 / SGSC4696): fabA, 3-hydroxydecanoyl-[acyl-carrier-protein] dehydratase (A8AIC5; by sequence model)
- Clostridioides difficile (strain 630) (Peptoclostridium difficile): fabZ, 3-hydroxyacyl-[acyl-carrier-protein] dehydratase FabZ (Q18CL9; by sequence model)
- Clostridium acetobutylicum (strain ATCC 824 / DSM 792 / JCM 1419 / IAM 19013 / LMG 5710 / NBRC 13948 / NRRL B-527 / VKM B-1787 / 2291 / W): fabZ, 3-hydroxyacyl-[acyl-carrier-protein] dehydratase FabZ (Q97DA9; by sequence model)
- Clostridium beijerinckii (strain ATCC 51743 / NCIMB 8052) (Clostridium acetobutylicum): fabZ, 3-hydroxyacyl-[acyl-carrier-protein] dehydratase FabZ (A6LSC8)
- Clostridium botulinum (strain 657 / Type Ba4): fabZ, 3-hydroxyacyl-[acyl-carrier-protein] dehydratase FabZ (C3KWF0; by sequence model)
- Clostridium botulinum (strain ATCC 19397 / Type A): fabZ, 3-hydroxyacyl-[acyl-carrier-protein] dehydratase FabZ (A7FPN7; by sequence model)
- Clostridium botulinum (strain Alaska E43 / Type E3): fabZ, 3-hydroxyacyl-[acyl-carrier-protein] dehydratase FabZ (B2V3S4; by sequence model)
- Clostridium botulinum (strain Eklund 17B / Type B): fabZ, 3-hydroxyacyl-[acyl-carrier-protein] dehydratase FabZ (B2THK9; by sequence model)
- Clostridium botulinum (strain Hall / ATCC 3502 / NCTC 13319 / Type A): fabZ, 3-hydroxyacyl-[acyl-carrier-protein] dehydratase FabZ (A5I7X1; by sequence model)
- Clostridium botulinum (strain Kyoto / Type A2): fabZ, 3-hydroxyacyl-[acyl-carrier-protein] dehydratase FabZ (C1FNK0; by sequence model)
- Clostridium botulinum (strain Langeland / NCTC 10281 / Type F): fabZ, 3-hydroxyacyl-[acyl-carrier-protein] dehydratase FabZ (A7GJJ2; by sequence model)
- Clostridium botulinum (strain Loch Maree / Type A3): fabZ, 3-hydroxyacyl-[acyl-carrier-protein] dehydratase FabZ (B1KU67; by sequence model)
- Clostridium botulinum (strain Okra / Type B1): fabZ, 3-hydroxyacyl-[acyl-carrier-protein] dehydratase FabZ (B1IH50; by sequence model)
- Clostridium kluyveri (strain ATCC 8527 / DSM 555 / NBRC 12016 / NCIMB 10680 / K1): fabZ, 3-hydroxyacyl-[acyl-carrier-protein] dehydratase FabZ (A5N4E8; by sequence model)
- Clostridium kluyveri (strain NBRC 12016): fabZ, 3-hydroxyacyl-[acyl-carrier-protein] dehydratase FabZ (B9DY11; by sequence model)
- Clostridium novyi (strain NT): fabZ, 3-hydroxyacyl-[acyl-carrier-protein] dehydratase FabZ (A0PXC3; by sequence model)
- Clostridium perfringens (strain 13 / Type A): fabZ, 3-hydroxyacyl-[acyl-carrier-protein] dehydratase FabZ (Q8XLG8; by sequence model)
- Clostridium perfringens (strain ATCC 13124 / DSM 756 / JCM 1290 / NCIMB 6125 / NCTC 8237 / Type A): fabZ, 3-hydroxyacyl-[acyl-carrier-protein] dehydratase FabZ (Q0TRG5; by sequence model)
- Clostridium perfringens (strain SM101 / Type A): fabZ, 3-hydroxyacyl-[acyl-carrier-protein] dehydratase FabZ (Q0STU4; by sequence model)
- Clostridium tetani (strain Massachusetts / E88): fabZ, 3-hydroxyacyl-[acyl-carrier-protein] dehydratase FabZ (Q899N7; by sequence model)
- Cochliobolus carbonum (Maize leaf spot fungus) (Bipolaris zeicola): TOXC, Fatty acid synthase beta subunit TOXC (Q92215; by similarity)
- Colwellia psychrerythraea (strain 34H / ATCC BAA-681) (Vibrio psychroerythus): fabA, 3-hydroxydecanoyl-[acyl-carrier-protein] dehydratase (Q47Z14; by sequence model); fabZ, 3-hydroxyacyl-[acyl-carrier-protein] dehydratase FabZ (Q485F9; by sequence model)
- Coxiella burnetii (strain CbuG_Q212) (Coxiella burnetii (strain Q212)): fabZ, 3-hydroxyacyl-[acyl-carrier-protein] dehydratase FabZ (B6J167; by sequence model)
- Coxiella burnetii (strain CbuK_Q154) (Coxiella burnetii (strain Q154)): fabZ, 3-hydroxyacyl-[acyl-carrier-protein] dehydratase FabZ (B6J8K8; by sequence model)
- Coxiella burnetii (strain Dugway 5J108-111): fabZ, 3-hydroxyacyl-[acyl-carrier-protein] dehydratase FabZ (A9KC35; by sequence model)
- Coxiella burnetii (strain RSA 331 / Henzerling II): fabZ, 3-hydroxyacyl-[acyl-carrier-protein] dehydratase FabZ (A9NC99; by sequence model)
- Coxiella burnetii (strain RSA 493 / Nine Mile phase I): fabZ, 3-hydroxyacyl-[acyl-carrier-protein] dehydratase FabZ (Q820W7; by sequence model)
- Cronobacter sakazakii (strain ATCC BAA-894) (Enterobacter sakazakii): fabA, 3-hydroxydecanoyl-[acyl-carrier-protein] dehydratase (A7MEX0; by sequence model); fabZ, 3-hydroxyacyl-[acyl-carrier-protein] dehydratase FabZ (A7MI19; by sequence model)
- Cupriavidus metallidurans (strain ATCC 43123 / DSM 2839 / NBRC 102507 / CH34) (Ralstonia metallidurans): fabZ, 3-hydroxyacyl-[acyl-carrier-protein] dehydratase FabZ (Q1LNE7; by sequence model)
- Cupriavidus necator (strain ATCC 17699 / DSM 428 / KCTC 22496 / NCIMB 10442 / H16 / Stanier 337) (Ralstonia eutropha): fabZ, 3-hydroxyacyl-[acyl-carrier-protein] dehydratase FabZ (Q0KA27; by sequence model)
- Cupriavidus pinatubonensis (strain JMP 134 / LMG 1197) (Cupriavidus necator (strain JMP 134)): fabZ, 3-hydroxyacyl-[acyl-carrier-protein] dehydratase FabZ (Q470E8; by sequence model)
- Cupriavidus taiwanensis (strain DSM 17343 / BCRC 17206 / CCUG 44338 / CIP 107171 / LMG 19424 / R1) (Ralstonia taiwanensis (strain LMG 19424)): fabZ, 3-hydroxyacyl-[acyl-carrier-protein] dehydratase FabZ (B3R2A6; by sequence model)
- Dechloromonas aromatica (strain RCB): fabZ, 3-hydroxyacyl-[acyl-carrier-protein] dehydratase FabZ (Q47F81; by sequence model)
- Deinococcus geothermalis (strain DSM 11300 / CIP 105573 / AG-3a): fabZ, 3-hydroxyacyl-[acyl-carrier-protein] dehydratase FabZ (Q1IZ55; by sequence model)
- Deinococcus radiodurans (strain ATCC 13939 / DSM 20539 / JCM 16871 / CCUG 27074 / LMG 4051 / NBRC 15346 / NCIMB 9279 / VKM B-1422 / R1): fabZ, 3-hydroxyacyl-[acyl-carrier-protein] dehydratase FabZ (Q9RVF5; by sequence model)
- Desulforamulus reducens (strain ATCC BAA-1160 / DSM 100696 / MI-1) (Desulfotomaculum reducens): fabZ, 3-hydroxyacyl-[acyl-carrier-protein] dehydratase FabZ (A4J952; by sequence model)
- Desulfotalea psychrophila (strain LSv54 / DSM 12343): fabZ, 3-hydroxyacyl-[acyl-carrier-protein] dehydratase FabZ (Q6AJ07; by sequence model)
- Dichelobacter nodosus (strain VCS1703A): fabZ, 3-hydroxyacyl-[acyl-carrier-protein] dehydratase FabZ (A5EV60; by sequence model)
- Dinoroseobacter shibae (strain DSM 16493 / NCIMB 14021 / DFL 12): fabZ, 3-hydroxyacyl-[acyl-carrier-protein] dehydratase FabZ (A8LK44; by sequence model)
- Dothistroma septosporum (strain NZE10 / CBS 128990) (Red band needle blight fungus) (Mycosphaerella pini): hexB, Fatty acid synthase beta subunit hexB (M2XHU6; by similarity)
- Ectopseudomonas mendocina (strain ymp) (Pseudomonas mendocina): fabA, 3-hydroxydecanoyl-[acyl-carrier-protein] dehydratase (A4XV59; by sequence model); fabZ, 3-hydroxyacyl-[acyl-carrier-protein] dehydratase FabZ (A4XWT0; by sequence model)
- Edwardsiella ictaluri (strain 93-146): fabA, 3-hydroxydecanoyl-[acyl-carrier-protein] dehydratase (C5BD83; by sequence model)
- Ehrlichia canis (strain Jake): fabZ, 3-hydroxyacyl-[acyl-carrier-protein] dehydratase FabZ (Q3YQV9; by sequence model)
- Ehrlichia chaffeensis (strain ATCC CRL-10679 / Arkansas): fabZ, 3-hydroxyacyl-[acyl-carrier-protein] dehydratase FabZ (Q2GFC5; by sequence model)
- Ehrlichia ruminantium (strain Gardel): fabZ, 3-hydroxyacyl-[acyl-carrier-protein] dehydratase FabZ (Q5FGI7; by sequence model)
- Ehrlichia ruminantium (strain Welgevonden): fabZ, 3-hydroxyacyl-[acyl-carrier-protein] dehydratase FabZ (Q5HA53; by sequence model)
- Enterobacter sp. (strain 638): fabZ, 3-hydroxyacyl-[acyl-carrier-protein] dehydratase FabZ (A4W6S5; by sequence model); fabA, 3-hydroxydecanoyl-[acyl-carrier-protein] dehydratase (A4W8W6; by sequence model)
- Enterococcus faecalis (strain ATCC 700802 / V583): fabZ2, 3-hydroxyacyl-[acyl-carrier-protein] dehydratase FabZ (Q820T5); fabZ1, 3-hydroxyacyl-[acyl-carrier-protein] dehydratase FabZ (Q820V3)
- Erwinia tasmaniensis (strain DSM 17950 / CFBP 7177 / CIP 109463 / NCPPB 4357 / Et1/99): fabA, 3-hydroxydecanoyl-[acyl-carrier-protein] dehydratase (B2VDE7; by sequence model); fabZ, 3-hydroxyacyl-[acyl-carrier-protein] dehydratase FabZ (B2VHX7; by sequence model)
- Erythrobacter litoralis (strain HTCC2594): fabZ, 3-hydroxyacyl-[acyl-carrier-protein] dehydratase FabZ (Q2NBT4; by sequence model)
- Escherichia coli (strain 55989 / EAEC): fabA, 3-hydroxydecanoyl-[acyl-carrier-protein] dehydratase (B7LE54; by sequence model); fabZ, 3-hydroxyacyl-[acyl-carrier-protein] dehydratase FabZ (B7LGP2; by sequence model)
- Escherichia coli (strain ATCC 8739 / DSM 1576 / NBRC 3972 / NCIMB 8545 / WDCM 00012 / Crooks): fabZ, 3-hydroxyacyl-[acyl-carrier-protein] dehydratase FabZ (B1IQG1; by sequence model); fabA, 3-hydroxydecanoyl-[acyl-carrier-protein] dehydratase (B1IVX8; by sequence model)
- Escherichia coli (strain K12 / DH10B): fabA, 3-hydroxydecanoyl-[acyl-carrier-protein] dehydratase (B1X8Q8; by sequence model); fabZ, 3-hydroxyacyl-[acyl-carrier-protein] dehydratase FabZ (B1XD49; by sequence model)
- Escherichia coli (strain K12 / MC4100 / BW2952): fabA, 3-hydroxydecanoyl-[acyl-carrier-protein] dehydratase (C4ZQ80; by sequence model); fabZ, 3-hydroxyacyl-[acyl-carrier-protein] dehydratase FabZ (C4ZRS2; by sequence model)
